A compound

[Properties]
Formula: C32H63NO4(C2H4)n

[Pathways]
Cornified envelope formation (map04382)

[Networks]
Cornified envelope formation (nt06545)

Name of this compound: Ultra-long-chain omega-hydroxyceramide
KEGG compound C23028
Also called: omega-Hydroxyceramide; omega-OH Cer

[Cross-references]
PubChem: 513131679
